Category: Mitochondrion
Organism: Homo sapiens
Source: UniProt keyword, keyword

Members (1345):
1. AADAT, AARS2, AASS, ABAT, ABCB10, ABCB6, ABCB7, ABCB8, ABCD1, ABCE1, ABCG2, ABHD10, ABHD11, ABHD6, ABL1, ACAA2, ACACB, ACAD11, ACAD8, ACAD9, ACADL, ACADM, ACADS, ACADSB, ACADVL, ACAT1, ACBD3, ACO2, ACOD1, ACOT11, ACOT13, ACOT2, ACOT7, ACOT9, ACP6, ACSF2, ACSF3, ACSL1, ACSL3, ACSL4, ACSL5, ACSL6, ACSM1, ACSM2A, ACSM2B, ACSM3, ACSM4, ACSM5, ACSM6, ACSS1
2. ACSS3, ADCK1, ADCK2, ADCY10, ADHFE1, ADPRS, ADSS2, AFG1L, AFG2A, AFG3L2, AGK, AGMAT, AGPAT5, AGTPBP1, AGXT2, AIFM1, AIFM2, AIFM3, AK2, AK3, AK4, AKAP1, AKAP10, AKR1B15, AKR7A2, AKT1, ALAS1, ALAS2, ALDH18A1, ALDH1B1, ALDH1L2, ALDH2, ALDH4A1, ALDH5A1, ALDH6A1, ALDH7A1, ALKBH1, ALKBH7, ALPL, AMACR, AMBP, AMBRA1, AMT, ANK2, ANTKMT, APEX1, APEX2, APOO, APOOL, AQP8
3. ARG2, ARHGAP11B, ARL2, ARL2BP, ARMC1, ARMC10, ARMC12, ARMCX1, ARMCX2, ARMCX3, ARMCX6, ASAH2, ASB9, ATAD1, ATAD3A, ATAD3B, ATCAY, ATF2, ATG4B, ATG4D, ATG9A, ATP5F1A, ATP5F1B, ATP5F1C, ATP5F1D, ATP5F1E, ATP5F1EP2, ATP5IF1, ATP5MC1, ATP5MC2, ATP5MC3, ATP5ME, ATP5MF, ATP5MG, ATP5MGL, ATP5MJ, ATP5MK, ATP5PB, ATP5PD, ATP5PF, ATP5PO, ATP7B, ATPAF1, ATPAF2, ATPSCKMT, AUH, AURKAIP1, BAD, BAK1, BAX
4. BBC3, BCAT2, BCKDHA, BCKDHB, BCKDK, BCL2, BCL2L1, BCL2L10, BCL2L11, BCL2L13, BCL2L2, BCLAF3, BCO2, BCS1L, BDH1, BECN1, BID, BIK, BLID, BLOC1S1, BLTP1, BLTP2, BNIP1, BNIP3, BNIP3L, BOK, BOLA1, BOLA3, BPHL, BRI3BP, BRINP3, C0HM83, C10orf67, C14orf119, C15orf62, C19orf12, C1QBP, C1orf43, C2orf69, CA5A, CA5B, CABS1, CANX, CAPRIN2, CARD19, CARS2, CASP4, CASP8AP2, CASQ1, CAVIN1
5. CBR4, CCDC51, CCDC90B, CCN6, CDK1, CDK5RAP1, CDKN2A, CEBPZOS, CEP89, CFAP410, CFAP91, CHCHD1, CHCHD10, CHCHD2, CHCHD2P9, CHCHD3, CHCHD4, CHCHD5, CHCHD6, CHCHD7, CHDH, CHPF, CIAPIN1, CIBAR1, CISD1, CISD2, CISD3, CKB, CKMT1A, CKMT2, CLIC4, CLIC5, CLPB, CLPP, CLPX, CLU, CLYBL, CMC1, CMC2, CMC4, CMPK2, CNR1, COA1, COA3, COA4, COA6, COA7, COA8, COASY, COQ10A
6. COQ10B, COQ2, COQ3, COQ4, COQ5, COQ6, COQ7, COQ8A, COQ8B, COQ9, COX10, COX11, COX14, COX15, COX16, COX17, COX18, COX19, COX20, COX4I1, COX4I2, COX5A, COX5B, COX6A1, COX6A2, COX6B1, COX6B2, COX6C, COX7A1, COX7A2, COX7A2L, COX7A2P2, COX7B, COX7B2, COX7C, COX8A, COX8C, CPOX, CPS1, CPT1A, CPT1B, CPT2, CRAT, CRLS1, CS, CSKMT, CYB5B, CYB5R3, CYC1, CYCS
7. CYP11A1, CYP11B1, CYP11B2, CYP1A1, CYP1B1, CYP24A1, CYP27A1, CYP27B1, CYP27C1, CYP2D7, CYP2E1, CYP2U1, CYRIB, D2HGDH, DAOA, DAP3, DARS2, DBT, DCTPP1, DDAH2, DDIT4, DDX1, DDX21, DDX28, DECR1, DEGS1, DELE1, DEPP1, DGLUCY, DGUOK, DHFR, DHFR2, DHODH, DHRS2, DHTKD1, DHX30, DHX32, DHX36, DIABLO, DIP2A, DISC1, DLAT, DLD, DLST, DMAC1, DMAC2, DMAC2L, DMGDH, DMPK, DNA2
8. DNAJA1, DNAJA3, DNAJC11, DNAJC15, DNAJC19, DNAJC30, DNLZ, DNM1L, DUSP18, DUSP21, DUT, DYNLL1, EARS2, ECH1, ECHDC2, ECHDC3, ECHS1, ECI1, ECI2, ECSIT, EFHD1, EIF2S1, ELAC2, ENDOG, ENOSF1, ERAL1, ERBB4, ERCC6L2, ETFA, ETFB, ETFBKMT, ETFDH, ETFRF1, ETHE1, ETNPPL, EXD2, EXOG, FADS1, FAHD1, FAHD2A, FAHD2B, FAM162A, FAM210A, FAM210B, FAM72A, FARS2, FASTK, FASTKD1, FASTKD2, FASTKD3
9. FASTKD5, FATE1, FBXL4, FBXO7, FDX1, FDX2, FDXR, FECH, FEM1A, FEN1, FGR, FH, FHIT, FIS1, FKBP4, FKBP8, FLAD1, FLVCR1, FLVCR2, FMC1, FOXO3, FOXRED1, FPGS, FTMT, FUNDC1, FUNDC2, FXN, G0S2, GADD45GIP1, GARS1, GATB, GATC, GATD3, GATM, GCAT, GCDH, GCK, GCKR, GCSH, GDAP1, GDF5-AS1, GFER, GFM1, GFM2, GHITM, GIMAP8, GK, GK2, GK3, GLDC
10. GLOD4, GLRX2, GLRX5, GLS, GLS2, GLUD1, GLUD2, GLUL, GLYAT, GLYCTK, GOLPH3, GOT2, GPAM, GPAT2, GPD2, GPER1, GPS2, GPX1, GPX4, GRAMD4, GRPEL1, GRPEL2, GRSF1, GSDMD, GSR, GSTP1, GTPBP3, GUF1, GUK1, HADH, HADHA, HADHB, HAGH, HAP1, HARS2, HAT1, HAX1, HCCS, HCLS1, HEBP2, HEMK1, HIBADH, HIBCH, HIF3A, HIGD1A, HIGD2A, HINT2, HK1, HK2, HKDC1
11. HLCS, HMGCL, HMGCS2, HOGA1, HPDL, HRK, HSCB, HSD17B10, HSD17B8, HSD3B1, HSD3B2, HSDL1, HSDL2, HSP90AA1, HSPA9, HSPD1, HSPE1, HTD2, HTN1, HTN3, HTRA2, HUWE1, IARS2, IBA57, IDH2, IDH3A, IDH3B, IDH3G, IFI27, IFI27L2, IFI6, IFIH1, IFIT3, IMMP1L, IMMP2L, IMMT, IRF3, IRGM, ISCA1, ISCA2, ISCU, IVD, JTB, KANK2, KANSL1, KANSL2, KANSL3, KARS1, KAT8, KCNK16
12. KCNK9, KGD4, KHDC3L, KIF1B, KIF28P, KLC3, KLK6, KMO, L2HGDH, LACTB, LACTB2, LARS2, LDHB, LDHD, LETM1, LETM2, LETMD1, LIAS, LIG3, LIPT1, LIPT2, LONP1, LRPPRC, LRRK2, LYRM2, LYRM4, LYRM7, MAIP1, MALSU1, MAOA, MAOB, MAP1LC3B, MAPK10, MAPK12, MAPK8IP1, MAPKAP1, MARCHF5, MARS2, MAVS, MCAT, MCCC1, MCCC2, MCCD1, MCEE, MCL1, MCU, MCUB, MCUR1, MDH2, ME2
13. ME3, MECR, METAP1D, METTL13, METTL15, METTL17, METTL4, METTL8, METTL9, MFF, MFI, MFN1, MFN2, MGARP, MGME1, MGST1, MGST3, MICOS10, MICOS13, MICU1, MICU2, MICU3, MIEF1, MIEF2, MIGA1, MIGA2, MIPEP, MISFA, MLDHR, MLXIP, MLYCD, MMAA, MMAB, MMADHC, MMP2, MMUT, MOAP1, MPC1, MPC1L, MPC2, MPG, MPST, MPV17, MPV17L2, MRM1, MRM2, MRM3, MRPL1, MRPL10, MRPL11
14. MRPL12, MRPL13, MRPL14, MRPL15, MRPL16, MRPL17, MRPL18, MRPL19, MRPL2, MRPL20, MRPL21, MRPL22, MRPL23, MRPL24, MRPL27, MRPL28, MRPL3, MRPL30, MRPL32, MRPL33, MRPL34, MRPL35, MRPL36, MRPL37, MRPL38, MRPL39, MRPL4, MRPL40, MRPL41, MRPL42, MRPL43, MRPL44, MRPL45, MRPL46, MRPL47, MRPL48, MRPL49, MRPL50, MRPL51, MRPL52, MRPL53, MRPL54, MRPL55, MRPL57, MRPL58, MRPL9, MRPS10, MRPS11, MRPS12, MRPS14
15. MRPS15, MRPS16, MRPS17, MRPS18A, MRPS18B, MRPS18C, MRPS2, MRPS21, MRPS22, MRPS23, MRPS24, MRPS25, MRPS26, MRPS27, MRPS28, MRPS30, MRPS31, MRPS33, MRPS34, MRPS35, MRPS5, MRPS6, MRPS7, MRPS9, MRRF, MRS2, MSRA, MSRB2, MSRB3, MSTO1, MT-ATP6, MT-ATP8, MT-CO1, MT-CO2, MT-CO3, MT-CYB, MT-ND1, MT-ND2, MT-ND3, MT-ND4, MT-ND4L, MT-ND5, MT-ND6, MT-RNR1, MT-RNR2, MTARC1, MTARC2, MTCH1, MTCH2, MTERF1
16. MTERF2, MTERF3, MTERF4, MTFMT, MTFP1, MTFR1, MTFR1L, MTFR2, MTG1, MTG2, MTHFD1L, MTHFD2, MTHFD2L, MTIF2, MTIF3, MTLN, MTNAP1, MTO1, MTOR, MTPAP, MTRES1, MTRF1, MTRF1L, MTRFR, MTUS1, MTX1, MTX2, MTX3, MUL1, MUTYH, MYCBP, MYG1, MYO19, MYOC, NADK2, NAGS, NARS2, NAT8L, NAXD, NAXE, NDUFA1, NDUFA10, NDUFA11, NDUFA12, NDUFA13, NDUFA2, NDUFA3, NDUFA4, NDUFA5, NDUFA6
17. NDUFA7, NDUFA8, NDUFA9, NDUFAB1, NDUFAF1, NDUFAF2, NDUFAF3, NDUFAF4, NDUFAF5, NDUFAF6, NDUFAF7, NDUFAF8, NDUFB1, NDUFB10, NDUFB11, NDUFB2, NDUFB3, NDUFB4, NDUFB5, NDUFB6, NDUFB7, NDUFB8, NDUFB9, NDUFC1, NDUFC2, NDUFC2-KCTD14, NDUFS1, NDUFS2, NDUFS3, NDUFS4, NDUFS5, NDUFS6, NDUFS7, NDUFS8, NDUFV1, NDUFV2, NDUFV3, NENF, NEU4, NFS1, NFU1, NGB, NGRN, NIPSNAP1, NIPSNAP2, NIT1, NLN, NLRP3, NLRP5, NLRX1
18. NME3, NME4, NMNAT3, NNT, NOA1, NOCT, NOD2, NOL3, NR3C1, NR4A1, NRDC, NRP1, NSUN2, NSUN3, NSUN4, NT5M, NTHL1, NUBPL, NUDT1, NUDT13, NUDT6, NUDT8, NUDT9, OAS1, OAT, OCIAD2, OGDH, OGDHL, OGG1, OGT, OLFM4, OMA1, OPA1, OPA3, OSGEPL1, OTC, OXA1L, OXCT1, OXCT2, OXR1, OXSM, PAAT, PABPC5, PACS2, PAGE4, PAK5, PAM16, PANK2, PARG, PARK7
19. PARL, PARS2, PC, PCCA, PCCB, PCK2, PDE12, PDE2A, PDF, PDHA1, PDHA2, PDHB, PDHX, PDK1, PDK2, PDK3, PDK4, PDP1, PDP2, PDPR, PDSS1, PDSS2, PEMT, PET100, PET117, PFDN2, PFDN4, PGAM5, PGK1, PGR, PGRMC1, PGS1, PHB1, PHB2, PHYKPL, PI4K2A, PI4KB, PIF1, PIGBOS1, PIN4, PINK1, PISD, PITRM1, PLA2G2A, PLA2G4B, PLA2G4C, PLA2G4F, PLA2G6, PLAAT3, PLD6
20. PLEKHN1, PLIN5, PLN, PLSCR3, PMAIP1, PMPCA, PMPCB, PNKD, PNPLA4, PNPLA8, PNPT1, POLDIP2, POLG, POLG2, POLRMT, PPA2, PPIF, PPM1K, PPOX, PPP1CC, PPP1R15A, PPP2R2B, PPP3CC, PPP3R2, PPP6C, PPTC7, PRDX3, PRDX5, PRELID1, PRELID3A, PRICKLE3, PRIMPOL, PRKACA, PRKCA, PRKCD, PRKN, PRNP, PRODH, PRORP, PTCD1, PTCD2, PTCD3, PTPMT1, PTRH2, PUS1, PUS10, PYCARD, PYCR1, PYCR2, PYROXD2
21. PYURF, Q6ZSR3, QRSL1, QTRT1, QTRT2, RAB11FIP5, RAB32, RAB40AL, RAB5IF, RAB7A, RAD51, RAD51C, RAF1, RALA, RALBP1, RAP1GDS1, RARS2, RBFA, RCC1L, RDH13, REEP1, REXO2, RGS2, RHBDD1, RHOT1, RHOT2, RIDA, RMDN3, RMND1, RNASEL, RNASET2, RNF144B, RNF185, RNF5, ROMO1, RPS3, RPS6KB1, RPUSD3, RPUSD4, RSAD1, RSAD2, RTL10, RTN4IP1, RXRA, S100A1, SAMD9L, SAMM50, SARDH, SARM1, SARS2
22. SCO1, SCO2, SCP2, SDHA, SDHAF1, SDHAF2, SDHAF3, SDHAF4, SDHB, SDHC, SDHD, SECISBP2, SELENOO, SEPTIN4, SERAC1, SFXN1, SFXN2, SFXN3, SFXN4, SFXN5, SGK1, SH3BP5, SH3GLB1, SHC1, SHMT2, SIAH3, SIRT1, SIRT3, SIRT4, SIRT5, SLC11A2, SLC22A14, SLC22A3, SLC22A4, SLC25A1, SLC25A10, SLC25A11, SLC25A12, SLC25A13, SLC25A14, SLC25A15, SLC25A16, SLC25A18, SLC25A19, SLC25A2, SLC25A20, SLC25A21, SLC25A22, SLC25A23, SLC25A24
23. SLC25A25, SLC25A26, SLC25A27, SLC25A28, SLC25A29, SLC25A3, SLC25A30, SLC25A31, SLC25A32, SLC25A33, SLC25A34, SLC25A35, SLC25A36, SLC25A37, SLC25A38, SLC25A39, SLC25A4, SLC25A40, SLC25A41, SLC25A42, SLC25A43, SLC25A44, SLC25A45, SLC25A46, SLC25A47, SLC25A48, SLC25A5, SLC25A51, SLC25A52, SLC25A53, SLC25A6, SLC27A3, SLC29A3, SLC30A2, SLC30A7, SLC30A9, SLC35A4, SLC35F6, SLC39A9, SLC41A3, SLC44A1, SLC44A2, SLC8A3, SLC8B1, SLC9B2, SLIRP, SLMAP, SMAD5, SMCP, SMDT1
24. SMIM20, SMIM26, SMIM30, SNN, SOD2, SORD, SOX10, SPATA18, SPATA19, SPATA33, SPG7, SPHK2, SPMIP6, SPNS1, SQOR, SRC, SSBP1, STAP1, STAR, STARD13, STARD7, STING1, STK11, STMP1, STOML2, STUB1, STX17, STYXL1, SUCLA2, SUCLG1, SUCLG2, SUGCT, SULT1C2, SUOX, SUPV3L1, SURF1, SYNE2, SYNJ2BP, TACO1, TAFAZZIN, TAMM41, TANGO2, TARDBP, TARS2, TAX1BP1, TBRG4, TCAIM, TCHP, TDH, TDRKH
25. TEFM, TFAM, TFB1M, TFB2M, TGM2, THEM4, THEM5, THG1L, TICAM1, TIGAR, TIMM10, TIMM10B, TIMM13, TIMM17A, TIMM17B, TIMM21, TIMM22, TIMM23, TIMM23B, TIMM29, TIMM44, TIMM50, TIMM8A, TIMM8B, TIMM9, TIMMDC1, TK2, TMCO1, TMEM11, TMEM126A, TMEM126B, TMEM135, TMEM14A, TMEM14C, TMEM160, TMEM177, TMEM186, TMEM223, TMEM242, TMEM65, TMEM70, TMEM8B, TMLHE, TMX1, TMX2, TOMM20, TOMM20L, TOMM22, TOMM34, TOMM40
26. TOMM40L, TOMM5, TOMM6, TOMM7, TOMM70, TOP1MT, TOP3A, TP53, TP53AIP1, TRAF3, TRAF3IP3, TRAK1, TRAK2, TRAP1, TRIAP1, TRIM14, TRIM24, TRIM27, TRIM31, TRIM32, TRIM34, TRIM39, TRIT1, TRMT1, TRMT10C, TRMT2B, TRMT5, TRMT61B, TRMU, TRNT1, TRUB2, TSC22D1, TSFM, TSPO, TSPOAP1, TST, TTC19, TTC5, TUFM, TUG1, TWNK, TXN2, TXNRD2, TYMS, UBA1, UBB, UBC, UBIAD1, UCP1, UCP2
27. UCP3, UNG, UQCC1, UQCC2, UQCC3, UQCC4, UQCC5, UQCC6, UQCR10, UQCR11, UQCRB, UQCRC1, UQCRC2, UQCRFS1, UQCRH, UQCRHL, UQCRQ, URI1, USP15, USP30, USP35, VAMP1, VARS2, VAT1, VDAC1, VDAC2, VDAC3, VPS13A, VPS13C, VRK2, VWA8, WARS2, WDR26, WDR81, WWOX, XAF1, XPNPEP3, XRCC3, YARS2, YME1L1, YRDC, YWHAG, ZDHHC8, ZFYVE1, ZNFX1